Pathway: XMP biosynthesis via salvage pathway
Organism: Listeria monocytogenes serotype 4b (strain CLIP80459)

Class: Purine metabolism

Sub-pathway: XMP from xanthine
Step 1 of 1: Xanthine phosphoribosyltransferase, gene xpt (Lm4b_01901), UniProt C1KWI4, EC 2.4.2.22
  XMP + diphosphate = xanthine + 5-phospho-alpha-D-ribose 1-diphosphate [RHEA:10800]
  Location: Cytoplasm
  Function: Converts the preformed base xanthine, a product of nucleic acid breakdown, to xanthosine 5'-monophosphate (XMP), so it can be reused for RNA or DNA synthesis.
  Evidence for the pathway: by sequence model
